Regulon: CopR regulon
Species: Lactobacillus helveticus DPC 4571
Database: RegPrecise 3
Biological process: Copper homeostasis
Effector: Copper ion, (Cu2+)
Regulator family: CopY
Regulator locus tag: lhv_2094
Regulog: CopR - Lactobacillaceae
Regulator type: Transcription factor
Regulation mode: repressor
Size: 5 genes in 2 operons
Method: comparative genomics reconstruction; positions are relative to the first gene's start codon

Regulated operons:
- copB. Sites: GTGACTACAGTTGTAAACTA at -177 (score 5.4); GAGACTACAAATGTAAACTT at -146 (score 5.1). Genes: copB (lhv_1944): Copper-translocating P-type ATPase (EC 3.6.3.4).
- copR-copA2-copA3-copA. Sites: AAGTTTACAAATGTAAAATT at -59 (score 5.3); ATATTTACAAATGTAAACTA at -32 (score 6.3). Genes: copR (lhv_2094): Copper transport transcriptional regulator CopR, CopY family; copA2 (lhv_2095): Copper-exporting ATPase (EC 3.6.3.4); copA3 (lhv_2096): Copper-exporting ATPase (EC 3.6.3.4); copA (lhv_2097): Copper-translocating P-type ATPase (EC 3.6.3.4).
